Regulation of Hippo signaling by PRP4K (Human).
GO-CAM causal activity model. Organism: Homo sapiens.
Gene products: PRP4K, TEAD1, TEAD2, TEAD3, TEAD4, WWTR1, YAP1

Steps, upstream to downstream:
1. protein serine/threonine kinase activity, enabled by PRP4K [PMID 29695716]
   input: YAP1 [PMID 29695716]; WWTR1 [PMID 29695716]
   occurs in: nucleus [PMID 29695716]
   part of: positive regulation of protein export from nucleus (part of positive regulation of hippo signaling) [PMID 29695716]
   directly negatively regulates (-) step 3 (YAP1 transcription coregulator activity) [PMID 29695716]; step 2 (WWTR1 transcription coregulator activity) [PMID 29695716]
2. transcription coregulator activity, enabled by WWTR1 [PMID 19010321]
   occurs in: nucleus [PMID 19010321]
   part of: hippo signaling [PMID 35429439]
3. transcription coregulator activity, enabled by YAP1 [PMID 18158288]
   input: TEAD1 [PMID 18579750]; TEAD2 [PMID 18579750]; TEAD3 [PMID 18579750]; TEAD4 [PMID 18579750]
   occurs in: nucleus [PMID 35429439]
   part of: hippo signaling [PMID 35429439]